Reaction: 3-oxocholest-4,24-dien-26-oyl-CoA + H2O = 24-hydroxy-3-oxocholest-4-en-26-oyl-CoA
Mass and charge balanced.
Compounds:
- 3-oxocholest-4,24-dien-26-oyl-CoA (MNXM740475; metacycM:CPD-13692), C48H70N7O18P3S, charge -4, SMILES C/C(=C\CC[C@@H](C)[C@H]1CC[C@H]2[C@@H]3CCC4=CC(=O)CC[C@]4(C)[C@H]3CC[C@]12C)C(=O)SCCNC(=O)CCNC(=O)[C@H](O)C(C)(C)COP(=O)([O-])OP(=O)([O-])OC[C@H]1O[C@@H](N2C=NC3=C2N=CN=C3N)[C@H](O)[C@@H]1OP(=O)([O-])[O-]
- H2O (WATER; mnx:WATER), H2O, charge 0, SMILES [H]O[H]
- 24-hydroxy-3-oxocholest-4-en-26-oyl-CoA (MNXM9919; metacycM:CPD-13694), C48H72N7O19P3S, charge -4, SMILES CC(C(=O)SCCNC(=O)CCNC(=O)[C@H](O)C(C)(C)COP(=O)([O-])OP(=O)([O-])OC[C@H]1O[C@@H](N2C=NC3=C2N=CN=C3N)[C@H](O)[C@@H]1OP(=O)([O-])[O-])C(O)CC[C@@H](C)[C@H]1CC[C@H]2[C@@H]3CCC4=CC(=O)CC[C@]4(C)[C@H]3CC[C@]12C

The same reaction in each source database:
- MetaCyc: 24-hydroxy-3-oxocholest-4-en-26-oyl-CoA <= 3-oxocholest-4,24-dien-26-oyl-CoA + H2O
- ModelSEED: 24-hydroxy-3-oxocholest-4-en-26-oyl-CoA = H2O + 3-oxocholest-4,24-dien-26-oyl-CoA

Names: cholest-4,24-dien-3,27-dione-26-CoA hydratase; RXN-12704.c
EC numbers: 4.2.1; 4.2.1.-
Source identifiers: MetaCyc RXN-12704, ModelSEED rxn23120
MetaNetX MNXR117706
